# Neuraminidase (gene NA, UniProt A4GCL1, HMDBP14424)

Organism: Influenza A virus (A/Iowa/1943(H1N1))
EC: 3.2.1.18
Specific function: Catalyzes the removal of terminal sialic acid residues from viral and cellular glycoconjugates. Cleaves off the terminal sialic acids on the glycosylated HA during virus budding to facilitate virus release. Additionally helps virus spread through the circulation by further removing sialic acids from the cell surface. These cleavages prevent self-aggregation and ensure the efficient spread of the progeny virus from cell to cell. Otherwise, infection would be limited to one round of replication. Described as a receptor-destroying enzyme because it cleaves a terminal sialic acid from the cellular receptors. May facilitate viral invasion of the upper airways by cleaving the sialic acid moieties on the mucin of the airway epithelial cells. Likely to plays a role in the budding process through its association with lipid rafts during intracellular transport. May additionally display a raft-association independent effect on budding. Plays a role in the determination of host range restriction on replication and virulence. Sialidase activity in late endosome/lysosome traffic seems to enhance virus replication.
Domains: Neur (PF00064)

## Gene Ontology
Biological process: carbohydrate metabolic process; viral budding from plasma membrane
Cellular component: integral to membrane; host cell plasma membrane; virion membrane
Molecular function: metal ion binding; exo-alpha-(2->3)-sialidase activity; exo-alpha-(2->6)-sialidase activity; exo-alpha-(2->8)-sialidase activity